zileuton
Cavia porcellus, Comparative Toxicogenomics Database, MeSH C063449

Zileuton results in decreased activity of protein:
- ALOX5 (PMID 7522174)

Zileuton results in decreased expression of protein:
- ITGB2 (PMID 9738763)
